Pathway figure: Genetic and Biochemical Assays Reveal a Key Role for Replication Restart Proteins in Group II Intron Retrohoming
Paper: Genetic and Biochemical Assays Reveal a Key Role for Replication Restart Proteins in Group II Intron Retrohoming. Jun Yao, et al. PLoS Genet. 2013 Apr;9(4):e1003469. PMC3636086, F1

Caption: The Ll.LtrB intron, found in a relaxase gene (ltrB) in an L. lactis conjugative element, encodes a multi-functional RT (LtrA protein) with RT, RNA splicing, DNA-binding, and DNA endonuclease activities. Transcription of the ltrB gene yields a precursor RNA containing the intron flanked by 5′ and 3′ exons (E1 and E2, respectively). LtrA is translated from within the intron using its own Shine-Dalgarno sequence and then binds to the intron in the precursor RNA to promote formation of the catalytically active RNA structure for RNA splicing. RNA splicing occurs via two sequential RNA-catalyzed transesterification reactions that are initiated by nucleophilic attack of the 2′ OH of a branch point A-residue near the 3′ end of the intron at the 5′-splice site and results in ligated ltrB exons and an excised intron lariat RNA with a 2′-5′ phosphodiester linkage. After splicing, LtrA remains tightly bound to the excised intron lariat RNA in an RNP. RNPs initiate retrohoming by recognizing a DNA target site (the ligated ltrB E1–E2 sequence), using both the IEP and base pairing of the intron RNA. The intron RNA then inserts via reversal of the two transesterification reactions used for RNA splicing (referred to as “full reverse splicing”) into the intron-insertion site (IS) at the ligated-exon junction in the top strand of the DNA target site. LtrA uses its DNA endonuclease activity to cleave the bottom strand at a site (CS) between positions +9 and +10 of E2 and uses the 3′ DNA end at the cleavage site as a primer for reverse transcription of the inserted intron RNA. The resulting intron cDNA is then integrated into the genome by host enzymes in late steps that minimally include degradation of the intron RNA template strand, second (top)-strand DNA synthesis, resection of DNA overhangs, and sealing of DNA strand nicks .
